Reaction: H(+) + O2 + NADPH + 32-hydroxy-24,25-dihydrolanosterol = NADP(+) + 32-oxo-24,25-dihydrolanosterol + 2 H2O
Mass and charge balanced.
Compounds:
- H(+) (MNXM1; mnx:PROTON), H, charge 1, SMILES [H+]
- O2 (MNXM735438; chebi:15379), O2, charge 0, SMILES O=O
- NADPH (MNXM738702; chebi:57783), C21H26N7O17P3, charge -4, SMILES NC(=O)C1=CN([C@@H]2O[C@H](COP(=O)([O-])OP(=O)([O-])OC[C@H]3O[C@@H](N4C=NC5=C4N=CN=C5N)[C@H](OP(=O)([O-])[O-])[C@@H]3O)[C@@H](O)[C@H]2O)C=CC1
- 32-hydroxy-24,25-dihydrolanosterol (MNXM739724; chebi:87057), C30H52O2, charge 0, SMILES CC(C)CCC[C@@H](C)[C@H]1CC[C@@]2(CO)C3=C(CC[C@]12C)[C@@]1(C)CC[C@H](O)C(C)(C)[C@@H]1CC3
- NADP(+) (MNXM5; chebi:58349), C21H25N7O17P3, charge -3, SMILES NC(=O)C1=CC=C[N+]([C@@H]2O[C@H](COP(=O)([O-])OP(=O)([O-])OC[C@H]3O[C@@H](N4C=NC5=C4N=CN=C5N)[C@H](OP(=O)([O-])[O-])[C@@H]3O)[C@@H](O)[C@H]2O)=C1
- 32-oxo-24,25-dihydrolanosterol (MNXM739722; chebi:87060), C30H50O2, charge 0, SMILES CC(C)CCC[C@@H](C)[C@H]1CC[C@@]2(C=O)C3=C(CC[C@]12C)[C@@]1(C)CC[C@H](O)C(C)(C)[C@@H]1CC3
- H2O (WATER; mnx:WATER), H2O, charge 0, SMILES [H]O[H]

The same reaction in each source database:
- BiGG: 2 H2O H2O + Nicotinamide adenine dinucleotide phosphate + 4,4-Dimethyl-14Alpha-Formyl-5Alpha-Cholest-8-En-3Beta-Ol = H+ + Nicotinamide adenine dinucleotide phosphate - reduced + O2 O2 + 4,4-Dimethyl-14Alpha-Hydroxymethyl-5Alpha-Cholest-8-En-3Beta-Ol
- ModelSEED: NADPH + O2 + H+ + 4,4-dimethyl-14alpha-hydroxymethyl-5alpha-cholesta-8-en-3beta-ol = 2 H2O + NADP + 4,4-dimethyl-14alpha-formyl-5alpha-cholesta-8-en-3beta-ol
- VMH: O2 + h + Nicotinamide adenine dinucleotide phosphate - reduced + 4,4-Dimethyl-14Alpha-Hydroxymethyl-5Alpha-Cholest-8-En-3Beta-Ol => 2 Water + Nicotinamide adenine dinucleotide phosphate + 4,4-Dimethyl-14Alpha-Formyl-5Alpha-Cholest-8-En-3Beta-Ol

Names: Sterol 14Alpha-Demethylase; RXN66-12.c; RXN66-12.r
EC numbers: 1.14.13.70 (Transferred entry: 1.14.14.154)
Source identifiers: BiGG HMR_1538, ModelSEED rxn26784, ModelSEED rxn26785, VMH HMR_1538
MetaNetX MNXR177898
